MNXR193974: reaction in the MetaNetX namespace

Reaction: GDP (MNXM1103285) + beta-Glc-(1->4)-Kdo-(2->4)-[alpha-Man-(1->5)]-Kdo-(2->6)-[lipid A] (Brucella) (MNXM1132963) + H(+) (MNXM1) = GDP-alpha-D-mannose (MNXM1104188) + beta-Glc-(1->4)-Kdo-(2->4)-Kdo-(2->6)-[lipid A] (Brucella) (MNXM1132964)
Mass and charge balanced.
Compounds:
- GDP (MNXM1103285; chebi:58189), C10H12N5O11P2, charge -3, SMILES NC1=NC2=C(N=CN2[C@@H]2O[C@H](COP(=O)([O-])OP(=O)([O-])[O-])[C@@H](O)[C@H]2O)C(=O)N1
- beta-Glc-(1->4)-Kdo-(2->4)-[alpha-Man-(1->5)]-Kdo-(2->6)-[lipid A] (Brucella) (MNXM1132963; metacycM:CPD2B4Q-27), C144H260N4O48P2, charge -6, SMILES CCCCCCCCCCCCCCCC(=O)O[C@H](CCCCCCCCCCCCC)CC(=O)N[C@@H]1[C@@H](NC(=O)C[C@@H](CCCCCCCCC)OC(=O)CCCCCCCCCCCCCCC)[C@H](OC[C@H]2O[C@H](OP(=O)([O-])[O-])[C@H](NC(=O)C[C@@H](CCCCCCCCC)OC(=O)CCCCCCCCCCCCCCC)[C@@H](NC(=O)C[C@H](O)CCCCCCCCCCCCC)[C@@H]2O)O[C@H](CO[C@]2(C(=O)[O-])C[C@@H](O[C@]3(C(=O)[O-])C[C@@H](O[C@@H]4O[C@H](CO)[C@@H](O)[C@H](O)[C@H]4O)[C@@H](O)[C@@H]([C@H](O)CO)O3)[C@@H](O[C@@H]3O[C@H](CO)[C@@H](O)[C@H](O)[C@@H]3O)[C@@H]([C@H](O)CO)O2)[C@H]1OP(=O)([O-])[O-]
- H(+) (MNXM1; mnx:PROTON), H, charge 1, SMILES [H+]
- GDP-alpha-D-mannose (MNXM1104188; chebi:57527), C16H23N5O16P2, charge -2, SMILES NC1=NC2=C(N=CN2[C@@H]2O[C@H](COP(=O)([O-])OP(=O)([O-])O[C@H]3O[C@H](CO)[C@@H](O)[C@H](O)[C@@H]3O)[C@@H](O)[C@H]2O)C(=O)N1
- beta-Glc-(1->4)-Kdo-(2->4)-Kdo-(2->6)-[lipid A] (Brucella) (MNXM1132964; metacycM:CPD2B4Q-28), C138H250N4O43P2, charge -6, SMILES CCCCCCCCCCCCCCCC(=O)O[C@H](CCCCCCCCCCCCC)CC(=O)N[C@@H]1[C@@H](NC(=O)C[C@@H](CCCCCCCCC)OC(=O)CCCCCCCCCCCCCCC)[C@H](OC[C@H]2O[C@H](OP(=O)([O-])[O-])[C@H](NC(=O)C[C@@H](CCCCCCCCC)OC(=O)CCCCCCCCCCCCCCC)[C@@H](NC(=O)C[C@H](O)CCCCCCCCCCCCC)[C@@H]2O)O[C@H](CO[C@]2(C(=O)[O-])C[C@@H](O[C@]3(C(=O)[O-])C[C@@H](O[C@@H]4O[C@H](CO)[C@@H](O)[C@H](O)[C@H]4O)[C@@H](O)[C@@H]([C@H](O)CO)O3)[C@@H](O)[C@@H]([C@H](O)CO)O2)[C@H]1OP(=O)([O-])[O-]
EC numbers: 2.4.1

The same reaction in each source database:
- MetaCyc RXN2B4Q-64: GDP-alpha-D-mannose + beta-Glc-(1->4)-Kdo-(2->4)-Kdo-(2->6)-[lipid A] (Brucella) => beta-Glc-(1->4)-Kdo-(2->4)-[alpha-Man-(1->5)]-Kdo-(2->6)-[lipid A] (Brucella) + GDP + H+
